Calcium Chloride
Labeo catla, Comparative Toxicogenomics Database, MeSH D002122

Interactions in context:
- Calcium Chloride promotes the reaction [CRP protein binds to Phosphorylcholine] (PMID 12151716)
